Photoreceptor inner segment membrane
Organism: Homo sapiens
Source: UniProt location, location

Members (4):
ATP8A2, IMPG2, ROM1, SLC1A7